A lipid-related gene of Mus musculus (LIPID MAPS Proteome Database).

EC Number: 3.1.6.2
Catalytic Activity: 3-beta-hydroxyandrost-5-en-17-one 3-sulfate + H(2)O = 3-beta-hydroxyandrost-5-en-17-one + sulfate.
Cofactor: Name=Ca(2+); Xref=ChEBI:CHEBI:29108; Evidence={ECO:0000250}; Note=Binds 1 Ca(2+) ion per subunit. {ECO:0000250};
Function: Conversion of sulfated steroid precursors to estrogens during pregnancy.
Ptm: The conversion to 3-oxoalanine (also known as C- formylglycine, FGly), of a serine or cysteine residue in prokaryotes and of a cysteine residue in eukaryotes, is critical for catalytic activity. {ECO:0000250}.
Similarity: Belongs to the sulfatase family. {ECO:0000305}.
Subcellular Location: Microsome membrane; Multi-pass membrane protein. Endoplasmic reticulum membrane {ECO:0000305}; Multi-pass membrane protein {ECO:0000305}. Note=The sequence shows several membrane-spanning domains that could serve to anchor the protein in the microsomal membrane.
Subunit: Homodimer.
KEGG pathways: Steroid hormone biosynthesis
GO function: metal ion binding (IEA); steryl-sulfatase activity (IEA); sulfuric ester hydrolase activity (ISO)
GO process: female pregnancy (IEA); steroid metabolic process (IEA)
GO component: endoplasmic reticulum (IEA); integral component of membrane (IEA)
Domains: Alkaline phosphatase-like, alpha/beta/alpha; Alkaline-phosphatase-like, core domain; Sulfatase; Sulfatase, conserved site

Together, these records describe Sts, steroid sulfatase (Mus musculus).